Pseudomonas aeruginosa PA14 (BioModels MODEL2205090001): Starch and sucrose metabolism
Organism: Pseudomonas aeruginosa UCBPP-PA14
5 reactions and 5 genes.
The model assigns no subsystems; reactions are grouped by the KEGG pathway of their KEGG reaction, so a group may be only a fragment of its pathway.

- D-Glucose 1-phosphate + H+ + UTP -> Diphosphate + UDPglucose in the cytosol. UTP-glucose-1-phosphate uridylyltransferase (irreversible) (EC 2.7.7.9, 2.7.7.64), encoded by PA14_38350.
- H2O + 2 NAD+ + UDPglucose -> 3 H+ + 2 NADH + UDPglucuronate in the cytosol. UDPglucose 6-dehydrogenase (EC 1.1.1.22), encoded by PA14_18300 or PA14_38360.
- ATP + D-Glucose 1-phosphate + H+ -> ADPglucose + Diphosphate in the cytosol. Glucose-1-phosphate adenylyltransferase (EC 2.7.7.27), no gene assigned.
- Trehalose <-> Maltose in the cytosol. Maltose trehalose isomerase (EC 5.4.99.16, 3.2.1.1), encoded by PA14_36730.
- Trehalose + H2O -> 2 D-Glucose in the periplasm. Alpha,alpha-trehalase (periplasm) (EC 3.2.1.28), encoded by PA14_33450.

Genes: PA14_38350, PA14_36730, PA14_33450, PA14_18300, PA14_38360